Reaction: chlorophyll a (MNXM1108239) + NADP(+) (MNXM5) = H(+) (MNXM1) + tetrahydroGG-chl a (MNXM683502) + NADPH (MNXM738702)
Mass and charge balanced.
Compounds:
- chlorophyll a (MNXM1108239; chebi:18230), C55H72MgN4O5, charge 0, SMILES C=CC1=C2C=C3C(C)=C(CC)C4=[N+]3[Mg-2]35N2C(=C1C)C=C1[C@@H](C)[C@H](CCC(=O)OC/C=C(\C)CCC[C@H](C)CCC[C@H](C)CCCC(C)C)C(=[N+]13)C1=C2C(=C(C)C(=C4)N25)C(=O)[C@@H]1C(=O)OC
- NADP(+) (MNXM5; chebi:58349), C21H25N7O17P3, charge -3, SMILES NC(=O)C1=CC=C[N+]([C@@H]2O[C@H](COP(=O)([O-])OP(=O)([O-])OC[C@H]3O[C@@H](N4C=NC5=C4N=CN=C5N)[C@H](OP(=O)([O-])[O-])[C@@H]3O)[C@@H](O)[C@H]2O)=C1
- H(+) (MNXM1; mnx:PROTON), H, charge 1, SMILES [H+]
- tetrahydroGG-chl a (MNXM683502; seedM:cpd24686), C55H70MgN4O5, charge 0, SMILES C=CC1=C2C=C3C(C)=C(CC)C4=[N+]3[Mg-2]35N2C(=C1C)C=C1[C@@H](C)[C@H](CCC(=O)OC/C=C(\C)CCC[C@H](C)CCC[C@H](C)CCC=C(C)C)C(=[N+]13)C1=C2C(=C(C)C(=C4)N25)C(O)=C1C(=O)OC
- NADPH (MNXM738702; chebi:57783), C21H26N7O17P3, charge -4, SMILES NC(=O)C1=CN([C@@H]2O[C@H](COP(=O)([O-])OP(=O)([O-])OC[C@H]3O[C@@H](N4C=NC5=C4N=CN=C5N)[C@H](OP(=O)([O-])[O-])[C@@H]3O)[C@@H](O)[C@H]2O)C=CC1

The same reaction in each source database:
- ModelSEED: NADPH + H+ + tetrahydroGG-chl a = NADP + Chlorophyll a

Names: RXN-7666.c; RXN-7666.d
EC numbers: 1.3.1.-
Source identifiers: ModelSEED rxn24362, ModelSEED rxn24363
MetaNetX MNXR176979
